PIB2 (SGD:S000002991)
Organism: Saccharomyces cerevisiae S288C
Type: Gene Ontology causal activity model

Annotated activities:
- PIB2 has zinc ion binding [PMID 30358795]
Other statements:
- PIB2 (located in mitochondrion) [PMID 16823961]